DeoR regulon
Salmonella typhimurium LT2, RegPrecise 3

Biological process: Deoxyribonucleoside utilization
Regulator family: DeoR
Regulator locus tag: STM0864
Regulog: DeoR - Enterobacteriales
Regulator type: Transcription factor
Regulation mode: repressor
Size: 5 genes in 3 operons
Method: comparative genomics reconstruction; positions are relative to the first gene's start codon

Regulated operons:
Operon nupG
  Site: TGATAGAATCACACCA at -78 (score 4.6)
  nupG (STM3113): nucleoside transporter, MFS family
Operon tsx
  Site: TGTTGCCCTACTGACA at -248 (score 4.4)
  tsx (STM0413): nucleoside-specific channel-forming protein
Operon deoC-deoA-deoB
  Site: TGTTAGAATATTAACA at -44 (score 5.6)
  deoC (STM4567): deoxyribose-phosphate aldolase
  deoA (STM4568): thymidine phosphorylase
  deoB (STM4569): phosphopentomutase
